AMP biosynthesis via de novo pathway in Brucella abortus biovar 1 (strain 9-941)

Class: Purine metabolism

Sub-pathway: AMP from IMP
Step 1 of 2: Adenylosuccinate synthetase, gene purA (BruAb1_1668), UniProt P0C115, EC 6.3.4.4
  IMP + L-aspartate + GTP = N(6)-(1,2-dicarboxyethyl)-AMP + GDP + phosphate + 2 H(+) [RHEA:15753]
  Cofactors: Mg(2+)
  Location: Cytoplasm
  Evidence for the pathway: by sequence model
